Organism: Mus musculus

Ligands in cell-cell communication lists:
1. Putrescine: listed by MEBOCOST; metabolite transporter
2. Spermine: listed by MEBOCOST; metabolite transporter

Receptor: Slc22a4
Protein name: Solute carrier family 22 member 4